IFITM1 (Homo sapiens): relations recorded in Comparative Toxicogenomics Database
Gene-to-gene relations here were derived automatically, often by joining two papers through a shared chemical. They need not mean that one gene acts on the other.

IFITM1 has its expression controlled by IFNA1 [PMID 20370541]; IFNA13 [PMID 20370541]; INS [PMID 28628672]; NOG [PMID 27188386]; TGFB1 [PMID 30165855].
IFITM1 is affected by (-)-epigallocatechin 3-gallate [PMID 32512070]; 1-nitropyrene [PMID 19041380]; 17beta-estradiol [PMID 19619570, 21185374, 30165855]; 2,3,7,8-tetrachlorodibenzodioxine [PMID 16704738, 19619570, 21215274, 32109520, 33387578]; 3-isobutyl-1-methyl-7H-xanthine [PMID 28628672]; 4,4'-sulfonyldiphenol [PMID 28628672]; 5-aza-2'-deoxycytidine [PMID 23300844]; 5-fluorouracil [PMID 16101138, 16510598, 17039268]; Arsenic [PMID 25304211]; DDT [PMID 25014179]; N(alpha)-methyl-L-tryptophan [PMID 31054353]; N-methyl-4-phenylpyridinium [PMID 24810058]; N-methyl-N'-nitro-N-nitrosoguanidine [PMID 12634122, 12773770]; Resveratrol [PMID 23557933]; S-(1,2-dichlorovinyl)-L-cysteine [PMID 35811015]; Selenium [PMID 19244175]; Vitamin E [PMID 19244175]; aflatoxin B1 [PMID 27153756]; all-trans-retinoic acid [PMID 16140955, 16647867, 33167477]; antimycin A [PMID 33512557]; atrazine [PMID 22378314]; belinostat [PMID 27188386]; benzene [PMID 16188087, 20036648]; benzo[a]pyrene [PMID 19152381, 22316170, 26001963, 27901495, 32417428]; benzo[a]pyrene diol epoxide I [PMID 19150397, 20382639].
IFITM1 is affected by beta-naphthoflavone [PMID 32858204]; bisphenol A [PMID 31601247]; bisphenol F [PMID 28628672]; bortezomib [PMID 17659339]; butanal [PMID 26079696]; calcitriol [PMID 26485663]; cisplatin [PMID 23300844]; cyclosporin A [PMID 27989131]; dexamethasone [PMID 28628672]; diuron [PMID 35967413]; dorsomorphin [PMID 27188386]; doxorubicin [PMID 29803840]; entinostat [PMID 26272509, 27188386]; folic acid [PMID 16898872]; fulvestrant [PMID 31601247]; hydrogen peroxide [PMID 20044591]; hydroquinone [PMID 31256213]; indometacin [PMID 28628672]; irinotecan [PMID 18927307]; isotretinoin [PMID 20436886]; lipopolysaccharide [PMID 15860229, 35811015]; methotrexate [PMID 24449571]; methyl methanesulfonate [PMID 23649840, 26011545]; methylmercury chloride [PMID 23903816, 28001369]; nickel atom [PMID 24768652, 25583101].
IFITM1 is affected by nickel sulfate [PMID 22714537]; panobinostat [PMID 26272509, 27188386]; paracetamol [PMID 21420995, 26690555]; phenylmercury acetate [PMID 26272509, 27188386]; poly(I:C) [PMID 22240577]; propanal [PMID 26079696]; rotenone [PMID 28374803, 33512557]; silicon dioxide [PMID 25895662]; sodium arsenite [PMID 22714537, 23876855]; sulindac sulfide [PMID 16184548]; sunitinib [PMID 31533062]; tamoxifen [PMID 19155303]; temozolomide [PMID 31758290]; tert-butyl hydroperoxide [PMID 15336504]; thiophenes [PMID 16140955]; tofacitinib [PMID 25487280]; trichostatin A [PMID 26272509, 27188386]; triclosan [PMID 30510588]; troglitazone [PMID 19140230]; valproic acid [PMID 23179753, 24383497, 25979313, 28001369, 29154799, 35594946]; zidovudine [PMID 20370541].